Pathway figure: Mechanisms of probiotics in sleep regulation
Paper: Insomnia: the gut microbiome connection, prospects for probiotic and postbiotic therapies, and future directions. Qiong Wu, et al. J Adv Res. 2026 Apr;82(NA). PMC13000951, F4

Caption: Potential mechanisms of probiotics in sleep regulation. (a) The intake of probiotics can modulate the composition, metabolites of the gut microbiota and the integrity of the gut barrier. Gut dysbiosis can compromise the integrity of the gut barrier, leading to the translocation of LPS and leaking of lactic acid to the systemic circulation and stimulation of production of pro-inflammatory factors. Ultimately, such disruption of the gut barrier function can impact the function of the BBB, allowing harmful gut metabolites to enter the brain, thereby influencing normal brain function. β-glucuronidase being an enzyme responsible for deconjugating estrogen and the decrease in gut microbial diversity can negatively affect β-glucuronidase activity, leading to reduced estrogen levels. Estrogen disorders affect levels of substances such as Mel and 5-HT, thereby affecting the sleep-wake system. (b) Stress response and inflammation can cause damage to the gut barrier as well as disruption of the HPA axis, and even certain lactobacilli can affect cortisol levels. In addition, certain cytokines are regulated by the gut microbiota and are disrupted, ultimately causing neuroinflammation and disruption of certain substances that affect brain function. (c) SRFs such as GABA and 5-HT produced by gut microbiota and enterocytes affect sleep through the BBB as well as vagus nerve pathways. Peripheral orexin in the intestinal mucosa can modulate brain functions. Mel can be synthesized from tryptophan in the gut. (d) There are additional mechanisms that warrant further exploration regarding how probiotics improve insomnia. These mechanisms may involve the effects of probiotics on other metabolites, receptors, and mitochondria. Mitochondria-associated pathways play an important role in sleep, and probiotic interventions can regulate mitochondrial function by inhibiting ROS levels [277]. Butyrate is an important mediator in the regulation of mitochondrial function [278] and orexins are regulators of mitochondrial function and dynamics [279], all of which are associated with the sleep-wake system. In addition, it also remains to be explored whether certain bacterial community, as well as metabolites, influence sleep via the vagus nerve, BBB, or by affecting HPA axis activity. Solid lines indicate pathways that have been identified and dashed lines indicate pathways that are currently unidentified or need to be continued to be explored; red lines indicate facilitation and blue lines indicate inhibition. Abbreviations:5-HT, 5-hydroxytryptamine; A1, adenosine receptor; ACTH, adrenocorticotropic; hormone; BBB, blood–brain barrier; CRF, corticotropin-releasing factor; DA, dopamine; IL, interleukin; GABA, γ-aminobutyric acid; LPS, lipopolysaccharides; Mel, melatonin; NA, noradrenaline; NF-kB, tyrosine Kinase receptor B; ORX, orexin; ROS, reactive oxygen species; SCFAs, short-chain fatty acid; SRFs, sleep regulator factors; TLR4, toll-like receptor 4; TNF, tumor necrosis factor; ZO-1, zonula occludens-1
